Organism: Homo sapiens
Source: CollecTRI
Content: signed transcription factor to target gene interactions collected from curated and text-mined resources

Activated targets (4):
- SSTR2 (somatostatin receptor 2): ExTRI, GOA, SIGNOR; PMID 10207097
- SP7 (Sp7 transcription factor): GEREDB; PMID 17311925
- PPARG (peroxisome proliferator activated receptor gamma): ExTRI, NTNU curated, TFactS; PMID 16580992
- BGLAP (bone gamma-carboxyglutamate protein): ExTRI, GEREDB; PMID 17311925

Repressed targets (1):
- MYC (MYC proto-oncogene, bHLH transcription factor): ExTRI, GEREDB; PMID 11872163, 12866954, 21559565

Targets with no sign in the literature, counted as activated by default (6):
- HLA-B (major histocompatibility complex, class I, B): TRRUST; PMID 1409593
- HLA-G (major histocompatibility complex, class I, G): TRRUST; PMID 1409593
- HLA-F (major histocompatibility complex, class I, F): TRRUST; PMID 1409593
- HLA-C (major histocompatibility complex, class I, C): TRRUST; PMID 1409593
- HLA-E (major histocompatibility complex, class I, E): TRRUST; PMID 1409593
- HLA-A (major histocompatibility complex, class I, A): TRRUST; PMID 1409593

Transcription factor: HIVEP2 (HIVEP zinc finger 2)
